9,10-Dihydroxybenzo[a]pyrene (Homo sapiens): relations recorded in Recon X
Pathway Commons derived these pairs by rule from the database's reactions. Any PMIDs belong to those reactions, and may not test the pair.

9,10-Dihydroxybenzo[a]pyrene is produced from Benzo[a]pyrene-9,10-oxide.
9,10-Dihydroxybenzo[a]pyrene is used to produce Benzo[a]pyrene-9,10-oxide.